Schematic comparison of metabolic pathways between a nontransformed cell and a cancer cell
The Glycolytic Pathway as a Target for Novel Onco-Immunology Therapies in Pancreatic Cancer. Claudia Curcio, et al. Molecules. 2021 Mar;26(6):1642. PMC7998946, F1

Schematic comparison of metabolic pathways between a nontransformed cell and a cancer cell. The enzymes, transcription factors, oncogenes involved in aberrant glycolysis and correlated pathways are highlighted in red and are discussed in detail in the text.

Automatic matches of the figure's words to Homo sapiens gene names (unchecked): HK2, TRO, ALDOA, GAPDH, LDHA
